Differential expression level of proteins of glycerol metabolism pathway, the TCA cycle, and glyoxylate shunt pathway in C
Global changes in the proteome of Cupriavidus necator H16 during poly-(3-hydroxybutyrate) synthesis from various biodiesel by-product substrates. Parveen K. Sharma, et al. AMB Express. 2016;6:36. PMC4870535, F4

Differential expression level of proteins of glycerol metabolism pathway, the TCA cycle, and glyoxylate shunt pathway in C. necator H16 grown in REG-GB, REG-FFA and REG-80 at 24 h pi. Expression levels are presented as normalized relative Z-score expression ratios (Znet >1.65). The green colored numbers indicate up-regulation of protein expression; red colored numbers indicate down-regulation of protein expression. White color no significant change. GB-24, REG-GB (glycerol bottom) at 24 h pi; R80-24, REG-80 (glycerol) at 24 h pi; FFA-24, REG-FFA (free fatty acids) at 24 h pi

Candidate Homo sapiens genes, from OCR of the figure and alias matching: IGLL1, PAEP, RS1
